Organism: Homo sapiens
Source: UniProt location, location

Members (115):
AGBL5, ALKBH4, ANKRD45, ANKRD54, ARF6, ATXN10, AURKB, BIRC5, BIRC6, C6orf89, CCDC124, CCDC146, CCDC66, CCDC69, CDC42, CEP126, CEP44, CEP55, CHMP4B, CHMP4C, CHMP5, CIAO2B, CNTRL, CTDP1, DAPK3, DCDC1, DCTN3, DDX11, DNM2, ECT2, EML3, EML4, ENTR1, EXOC1, EXOC2, EXOC3, EXOC4, EXOC5, EXOC6, EXOC7, FIRRM, HEPACAM2, HNRNPU, INCENP, IST1, KATNA1, KIF13A, KIF14, KIF20B, KIF23
KIF4A, KLHDC8B, LATS1, LUZP1, MAK, MAP10, MAP7D1, MAP7D2, MICAL1, MICAL3, MITD1, MTCL1, MTCL2, NAT10, NUDC, OSGIN1, OSGIN2, PDCD6IP, PIK3C3, PITPNM1, PKN1, PKN2, PKP4, PLK1, PPP1CC, PRC1, RAB11FIP3, RAB11FIP4, RAB8A, RACGAP1, RALA, RALB, RAP2A, RASGEF1B, RCC2, RHOA, RNF8, SEPTIN1, SEPTIN2, SEPTIN6, SEPTIN7, SH3GLB1, SHCBP1, SIRT2, SPAG5, SPART, SPAST, SSH1, SSNA1, SVIL
TACC1, TBCK, TEX14, TRAPPC14, TRIOBP, TSG101, TTC23L, TTC28, TTLL12, TXNDC9, UVRAG, VPS4A, YPEL5, ZFYVE19, ZFYVE26

Category: Midbody